Biomass and maintenance functions in an organism that the file does not name
Subsystem of OptFlux repository model Nmb_iTM560, a genome-scale metabolic model of an organism that the file does not name. It holds 2 reactions and 1 gene.
The model file names no subsystems; reactions are grouped by the subsystem or pathway that their identifiers have in BiGG, VMH, KEGG or MetaCyc, so a group may be only a fragment of its pathway.

1. ATP maintenance requirement (ATPM), EC 3.6.1.15, 3.6.1.3, 3.6.1.5
   H2O + ATP C10H12N5O13P3 -> Phosphate + H+ + ADP C10H12N5O10P2  (cytosol)

2. Nucleoside-triphosphatase (ATP) (NTP1), EC 3.6.1.15, 3.6.1.3, 3.6.1.5
   ATP C10H12N5O13P3 + H2O -> ADP C10H12N5O10P2 + H+ + Phosphate  (cytosol)
   Genes: NMB0639